2-(all-trans-polyprenyl)phenol 6-hydroxylase (prephenate) accessory factor UbiT
KEGG ortholog K24843
Symbol: ubiT

Pathways:
Ubiquinone and other terpenoid-quinone biosynthesis (map00130)
Metabolic pathways (map01100)
Biosynthesis of secondary metabolites (map01110)
Biosynthesis of cofactors (map01240)

Modules:
Ubiquinone biosynthesis, O2-independent, prokaryotes, chorismate (+ polyprenyl-PP) => ubiquinol (M00989)

Genes in model organisms:
Escherichia coli K-12 MG1655: ubiT
Pseudomonas aeruginosa PAO1: PA3911

Cross-references:
COG: COG3154

References:
Pelosi L et al. Ubiquinone Biosynthesis over the Entire O2 Range: Characterization of a Conserved O2-Independent Pathway. mBio 10:e01319-19 (2019) doi:10.1128/mBio.01319-19
Vo CD et al. The O2-independent pathway of ubiquinone biosynthesis is essential for denitrification in Pseudomonas aeruginosa. J Biol Chem 295:9021-9032 (2020) doi:10.1074/jbc.RA120.013748
